mediator of RNA polymerase II transcription subunit 33
KEGG ortholog K27472
Symbol: MED33

Functional classification
KEGG Orthology (KO) > Brite Hierarchies > Protein families: genetic information processing > Transcription machinery
Transcription machinery > Eukaryotic type > RNA polymerase II system > Mediator complex > Other mediators

Genes in model organisms
Arabidopsis thaliana (thale cress): REF4, RFR1
Oryza sativa japonica (Japanese rice): 4342710, 4344305

References
Bonawitz ND et al. REF4 and RFR1, subunits of the transcriptional coregulatory complex mediator, are required for phenylpropanoid homeostasis in Arabidopsis. J Biol Chem 287:5434-45 (2012) doi:10.1074/jbc.M111.312298
Hemsley PA et al. The Arabidopsis mediator complex subunits MED16, MED14, and MED2 regulate mediator and RNA polymerase II recruitment to CBF-responsive cold-regulated  genes. Plant Cell 26:465-84 (2014) doi:10.1105/tpc.113.117796
